Text mining of the figure suggests these Homo sapiens genes: GSK3B, CTNNB1, EGR1, PRNP, PDK1, LDHA

Caption: A simplified schematic depiction of a hypothetic PrPc-induced signaling cross-talk between PI3K/Akt and Wnt/β-catenin pathway under hypoxic conditions. The major players are depicted in green. For clarification, please see the Section “Cross-Talk between Wnt/β-Catenin and PI3K/Akt Signaling Pathways under Low Oxygen Tensions.”
Paper: Cellular Prion Protein (PrPc) and Hypoxia: True to Each Other in Good Times and in Bad, in Sickness, and in Health. Sanja Ramljak, et al. Front Cell Neurosci. 2016;10:292. PMC5165248, F1
Pathway figure: Simplified schematic depiction of a hypothetic PrPc-induced signaling cross-talk between PI3K/Akt and Wnt/Beta-catenin pathway under hypoxic conditions
